Ovalbumin
Cavia porcellus, Comparative Toxicogenomics Database, MeSH D010047

Interactions in context:
- [Ovalbumin co-treated with Aluminum Hydroxide] affects the expression of CYP1A1 protein (PMID 34774659)
- Particulate Matter affects the reaction [[Ovalbumin co-treated with Aluminum Hydroxide] affects the expression of CYP1A1 protein] (PMID 34774659)
- Resveratrol affects the reaction [Particulate Matter affects the reaction [[Ovalbumin co-treated with Aluminum Hydroxide] affects the expression of CYP1A1 protein]] (PMID 34774659)
- [Ovalbumin co-treated with Aluminum Hydroxide] affects the expression of IFNG protein (PMID 34774659)
- Particulate Matter affects the reaction [[Ovalbumin co-treated with Aluminum Hydroxide] affects the expression of IFNG protein] (PMID 34774659)
- Resveratrol affects the reaction [Particulate Matter affects the reaction [[Ovalbumin co-treated with Aluminum Hydroxide] affects the expression of IFNG protein]] (PMID 34774659)
- [Ovalbumin co-treated with Aluminum Hydroxide] affects the expression of IL17A protein (PMID 34774659)
- Particulate Matter affects the reaction [[Ovalbumin co-treated with Aluminum Hydroxide] affects the expression of IL17A protein] (PMID 34774659)
- Resveratrol affects the reaction [Particulate Matter affects the reaction [[Ovalbumin co-treated with Aluminum Hydroxide] affects the expression of IL17A protein]] (PMID 34774659)
- [Ovalbumin co-treated with Aluminum Hydroxide] affects the expression of IL6 protein (PMID 34774659)
- Particulate Matter affects the reaction [[Ovalbumin co-treated with Aluminum Hydroxide] affects the expression of IL6 protein] (PMID 34774659)
- Resveratrol affects the reaction [Particulate Matter affects the reaction [[Ovalbumin co-treated with Aluminum Hydroxide] affects the expression of IL6 protein]] (PMID 34774659)
- [Ovalbumin co-treated with Aluminum Hydroxide] affects the expression of TNF protein (PMID 34774659)
- Particulate Matter affects the reaction [[Ovalbumin co-treated with Aluminum Hydroxide] affects the expression of TNF protein] (PMID 34774659)
- Resveratrol affects the reaction [Particulate Matter affects the reaction [[Ovalbumin co-treated with Aluminum Hydroxide] affects the expression of TNF protein]] (PMID 34774659)

Effects on cell and tissue processes:
- Particulate Matter affects the reaction [[Ovalbumin co-treated with Aluminum Hydroxide] affects leukocyte migration involved in inflammatory response], in Lung (PMID 34774659)
- Resveratrol affects the reaction [[Ovalbumin co-treated with Aluminum Hydroxide] affects leukocyte migration involved in inflammatory response], in Lung (PMID 34774659)
- Resveratrol affects the reaction [Particulate Matter affects the reaction [[Ovalbumin co-treated with Aluminum Hydroxide] affects leukocyte migration involved in inflammatory response]], in Lung (PMID 34774659)
- Ovalbumin results in increased positive regulation of phospholipase A2 activity, in Blood (PMID 23030477)
- lead acetate promotes the reaction [ovalbumin-alum promotes the reaction [Ovalbumin results in increased positive regulation of smooth muscle contraction]], in Trachea, Muscle, Smooth (PMID 23088908)
- lead acetate promotes the reaction [Ovalbumin results in increased positive regulation of smooth muscle contraction], in Trachea (PMID 23928832)
- ovalbumin-alum promotes the reaction [Ovalbumin results in increased positive regulation of smooth muscle contraction], in Trachea (PMID 23928832)
- ovalbumin-alum promotes the reaction [Ovalbumin results in increased positive regulation of smooth muscle contraction], in Trachea, Muscle, Smooth (PMID 23088908)
- Ovalbumin results in increased positive regulation of smooth muscle contraction, in Trachea (PMID 23928832)
- Ovalbumin results in increased positive regulation of smooth muscle contraction, in Trachea, Muscle, Smooth (PMID 23088908)
- ARSB protein inhibits the reaction [[Ovalbumin results in increased susceptibility to Tartrazine] which results in increased smooth muscle contraction], in Trachea, Muscle, Smooth (PMID 7257821)
- FPL 55712 inhibits the reaction [[Ovalbumin results in increased susceptibility to Indomethacin] which results in increased smooth muscle contraction], in Trachea, Muscle, Smooth (PMID 7257821)
- FPL 55712 inhibits the reaction [[Ovalbumin results in increased susceptibility to Tartrazine] which results in increased smooth muscle contraction], in Trachea, Muscle, Smooth (PMID 7257821)
- [Ovalbumin results in increased susceptibility to ALB protein] which results in increased smooth muscle contraction, in Trachea, Muscle, Smooth (PMID 7257821)
- [Ovalbumin results in increased susceptibility to Arachidonic Acid] which results in increased smooth muscle contraction, in Trachea, Muscle, Smooth (PMID 7257821)
- [Ovalbumin results in increased susceptibility to Carbachol] which results in increased smooth muscle contraction, in Trachea, Muscle, Smooth (PMID 7257821)
- [Ovalbumin results in increased susceptibility to Histamine] which results in increased smooth muscle contraction, in Trachea, Muscle, Smooth (PMID 7257821)
- [Ovalbumin results in increased susceptibility to Indomethacin] which results in increased smooth muscle contraction, in Trachea, Muscle, Smooth (PMID 7257821)
- [Ovalbumin results in increased susceptibility to Tartrazine] which results in increased smooth muscle contraction, in Trachea, Muscle, Smooth (PMID 7257821)
